SAM-SAH regulon
Oceanicola granulosus HTCC2516, RegPrecise 3

Biological process: Methionine metabolism
Effector: S-adenosylmethionine; S-adenosylhomocysteine
Regulator family: RF01727
Regulog: SAM-SAH - Rhodobacterales
Regulator type: RNA regulatory element
Size: 1 genes in 1 operons
Method: comparative genomics reconstruction; positions are relative to the first gene's start codon

Regulated operons:
Operon metK
  Element: TTCGCTGTCACAACG... at -54 (score 53.9)
  metK (OG2516_13511): S-adenosylmethionine synthetase (EC 2.5.1.6)
